Pathway figure: Hepcidin Regulation in the Anemia of Inflammation
Paper: Hepcidin Regulation in the Anemia of Inflammation. Chia-Yu Wang, et al. Curr Opin Hematol. ;23(3):189-197. PMC4993159, Figure 1
Automatic matches of the figure's words to Homo sapiens gene names (unchecked): IL6, HJV, TMPRSS6, STAT3, HFE, HAMP

Caption: Iron stimulates hepcidin (HAMP) transcription through holo-transferrin (Fe-TF) and BMP6. Liver iron increases BMP6 expression in nonparenchymal cells through an unknown mechanism. Fe-TF is sensed by binding to transferrin receptor 1 (TFR1) and transferrin receptor 2 (TFR2). The hemochromatosis protein HFE is displaced from TFR1 by Fe-Tf binding. HFE and TFR2 functionally intersect with the BMP-SMAD1/5/8 pathway to modulate hepcidin transcription through mechanisms that are still being worked out, but may involve interactions with the BMP co-receptor hemojuvelin (HJV) and/or the BMP type I receptor ALK3. BMP6 binding to HJV, type II receptors (BMPRII) and type I receptors (BMPRI) induces phosphorylation of SMAD1/5/8 proteins, which complex with SMAD4 and translocate to the nucleus to bind 2 BMP responsive elements (BMP-RE) on the HAMP promoter, thereby inducing transcription. TMPRSS6 cleaves HJV to reduce BMP-SMAD1/5/8 signaling in response to iron deficiency. Neogenin (Neo) is an HJV interacting protein that may also be involved in hepcidin regulation. Inflammatory stimuli induce expression of IL6 and Activin B, which activate the JAK/STAT3 and BMPR/SMAD pathways respectively to induce hepcidin transcription. Hepcidin promotes the degradation of ferroportin (FPN) in enterocytes, macrophages, and hepatocytes to limit iron entry into the bloodstream.
